RPL21P45 (Homo sapiens): relations recorded in Comparative Toxicogenomics Database

RPL21P45 is affected by chloropicrin [PMID 26352163].